Kinetic measurements of one enzymatic reaction
Comamonas testosteroni: 3alpha-hydroxysteroid dehydrogenase (B-specific) (EC 1.1.1.50).
  forward direction; pH 7; Vmax 8.333e-05 mol s^-1 g^-1, Km(5alpha-Pregnanolone) 2.87e-05 M, concentration(NADH) 0.0002 M
Pseudomonas sp.: 3alpha-hydroxysteroid dehydrogenase (B-specific) (EC 1.1.1.50).
  forward direction; pH 7; concentration(NADH) 0.0002 M, Km(5alpha-Pregnanolone) 2.57e-05 M, Vmax 0.0001767 mol s^-1 g^-1

Reaction: NADH + H+ + 5alpha-Pregnanolone <-> NAD+ + 5alpha-Pregnanediol (SABIO-RK)